MNXR187484: reaction in the MetaNetX namespace

Reaction: PltL-L-proline (MNXM1091446) + 2 an oxidized electron-transfer flavoprotein (MNXM53428) = PltL-pyrrole-2-carboxylate (MNXM1101072) + 2 a reduced electron-transfer flavoprotein (MNXM2229)
Not balanced or not checked.
Compounds:
- PltL-L-proline (MNXM1091446; seedM:cpd36887), C19H34N4O9PS*2, charge 1, SMILES [*][NH2+][C@@H](COP(=O)([O-])OCC(C)(C)[C@@H](O)C(=O)NCCC(=O)NCCSC(=O)[C@@H]1CCC[NH2+]1)C([*])=O
- an oxidized electron-transfer flavoprotein (MNXM53428; metacycM:ETF-Oxidized), C13H10N4O2*, charge -1, SMILES [*]CN1C2=CC(C)=C(C)C=C2N=C2C(=O)[N-]C(=O)N=C21
- PltL-pyrrole-2-carboxylate (MNXM1101072; seedM:cpd36745), C19H29N4O9PS*2, charge 0, SMILES [*][NH2+][C@@H](COP(=O)([O-])OCC(C)(C)[C@@H](O)C(=O)NCCC(=O)NCCSC(=O)C1=CC=CN1)C([*])=O
- a reduced electron-transfer flavoprotein (MNXM2229; metacycM:ETF-Reduced), C13H13N4O2*, charge 0, SMILES [*]CN1C2=C(C=C(C)C(C)=C2)NC2=C1NC(=O)NC2=O

The same reaction in each source database:
- ModelSEED rxn47513: H+ + 2 ETF-Oxidized + PltL-L-proline = 2 ETF-Reduced + PltL-pyrrole-2-carboxylate
